Relations of Homo sapiens ENPP7 in HumanCyc, through Pathway Commons
Pathway Commons derived these pairs by rule from the database's reactions. Any PMIDs belong to those reactions, and may not test the pair.

ENPP7 catalyses a step that follows the step catalysed by SAMD8; SGMS1 [PMID 17449912]; SGMS2.
ENPP7 catalyses a step that precedes the step catalysed by ASAH2 [PMID 9520418, 10823942, 12566438, 12885774, 15458386, 15845354 and 1 more]; CERK [PMID 9520418, 10823942, 11956206, 12566438, 12885774, 15458386 and 2 more]; PCYT1A [PMID 7918629]; PCYT1B; PHOSPHO1 [PMID 15175005]; SAMD8; SGMS1 [PMID 17449912]; SGMS2 [PMID 4339164, 4817756, 9520418, 10823942, 12566438, 12885774 and 6 more].
ENPP7 controls consumption of sphingomyelin d18:1(1+).
ENPP7 controls production of ceramide; choline phosphate(1-) [PMID 9520418, 10823942, 12566438, 12885774, 15458386].